# ARG2
Type: protein
Organism: Homo sapiens
Identifier: P78540
Protein name: Arginase-2, mitochondrial

Curated causal relations that act on it:
AR (Androgen receptor) increases the expression of ARG2 by transcriptional regulation (indirect).
  Evidence (PMID 20711410; Homo sapiens): The regulation of arginase expression following androgen stimulation was dependent on the androgen receptor (AR), as a siRNA treatment targeting the AR inhibited both ARG1 and ARG2 overexpression. This observation was correlated in vivo in patients by immunohistochemistry.